RHEA:80075: D-erythrose + 3-hydroxypyruvate = (3S,4S,5R,6R)-3,4,5,6,7-pentahydroxy-2-oxoheptanoate

Left side:
- D-erythrose: CHEBI:27904; formula C4H8O4, charge 0; SMILES O=C[C@H](O)[C@H](O)CO
- 3-hydroxypyruvate: CHEBI:17180; formula C3H3O4, charge -1; SMILES O=C([O-])C(=O)CO
Right side:
- (3S,4S,5R,6R)-3,4,5,6,7-pentahydroxy-2-oxoheptanoate: CHEBI:231439; formula C7H11O8, charge -1; SMILES O=C([O-])C(=O)[C@@H](O)[C@@H](O)[C@H](O)[C@H](O)CO
Reaction SMILES (left to right): O=C[C@H](O)[C@H](O)CO.O=C([O-])C(=O)CO>>O=C([O-])C(=O)[C@@H](O)[C@@H](O)[C@H](O)[C@H](O)CO
Status: approved, chemically balanced.
Comment: Published in: DOI=10.1039/C6GC02652D de Berardinis V., Guerard-Helaine C., Darii E., Bastard K., Helaine V., Mariage A., Petit J.-L., Poupard N., Sanchez-Moreno I., Stam M., Gefflaut T., Salanoubat M., Lemaire M. Expanding the reaction space of aldolases using hydroxypyruvate as a nucleophilic substrate Green Chem. 19:519-526 (2017)

Enzymes curated in Swiss-Prot (1 proteins, 1 organisms):
- Rhizorhabdus wittichii (strain DSM 6014 / CCUG 31198 / JCM 15750 / NBRC 105917 / EY 4224 / RW1) (Sphingomonas wittichii): Swit_5035, Hydroxypyruvate/pyruvate aldolase (A0A9J9HGY6; experimental)
